Organism: Xanthomonas citri pv. citri (strain 306)

Sub-pathway: D-glyceraldehyde 3-phosphate and pyruvate from D-galactonate
Step 1 of 3: D-galactonate dehydratase, gene dgoD (XAC1765), UniProt Q8PLN0, EC 4.2.1.6
  D-galactonate = 2-dehydro-3-deoxy-D-galactonate + H2O [RHEA:18649]
  Cofactors: Mg(2+)
  Evidence for the pathway: by sequence model

Pathway: D-galactonate degradation (carbohydrate acid metabolism) in Xanthomonas citri pv. citri (strain 306).
